A KEGG ortholog group

Functional classification:
- KEGG Orthology (KO) > Not Included in Pathway or Brite > Unclassified: metabolism > Enzymes with EC numbers
- Enzymes > 4. Lyases > 4.1  Carbon-carbon lyases > 4.1.99  Other carbon-carbon lyases > 4.1.99.5  aldehyde oxygenase (deformylating)

This ortholog is fatty aldehyde decarbonylase.
KEGG ortholog K14331
EC: 4.1.99.5

Genes in model organisms:
- Synechocystis sp. PCC 6803: sll0208

References:
- Schirmer A et al. Microbial biosynthesis of alkanes. Science 329:559-62 (2010) PMID:20671186
